Organism: Kuenenia stuttgartiensis

Member: Hydrazine dehydrogenase, gene kustc0694, UniProt Q1PW30, EC 1.7.2.8
  hydrazine + 4 Fe(III)-[cytochrome c] = N2 + 4 Fe(II)-[cytochrome c] + 4 H(+) [RHEA:23232] PMID:21964329
  Cofactors: heme c
  Regulation: Is strongly and competitively inhibited by NO and hydroxylamine.
  Location: Anammoxosome
  Function: Catalyzes the four-electron oxidation of hydrazine to N2 (PubMed:21964329). The electrons derived from hydrazine oxidation may be transferred to the quinone pool and exploited to promote the generation of proton-motive force (pmf) across the anammoxosome membrane (PubMed:21964329, PubMed:23210799). Is involved in anaerobic ammonium oxidation (anammox), a biological process in which nitrite is used as the electron acceptor in the conversion of ammonium to dinitrogen gas (N2) and water; this bacterial process has a major role in the Earth's nitrogen cycle and has been estimated to synthesize up to 50% of the dinitrogen gas emitted into our atmosphere from the oceans (PubMed:21964329). Cannot oxidize hydroxylamine to NO (PubMed:21964329).
  Evidence for the pathway: experimental (PMID:21964329)
Member: Hydrazine synthase subunit beta, gene kuste2859, UniProt Q1Q0T4
  Location: Anammoxosome
  Function: Component of the hydrazine synthase complex that catalyzes the condensation of nitric oxide (NO) with ammonium to form hydrazine (PubMed:21964329). The beta subunit may play a role in modulating transport of the hydroxylamine intermediate through a tunnel between the gamma and alpha subunit's active site (PubMed:26479033). Is involved in anaerobic ammonium oxidation (anammox), a biological process in which nitrite is used as the electron acceptor in the conversion of ammonium to dinitrogen gas (N2) and water; this bacterial process has a major role in the Earth's nitrogen cycle and has been estimated to synthesize up to 50% of the dinitrogen gas emitted into our atmosphere from the oceans (PubMed:21964329, PubMed:26479033).
  Evidence for the pathway: experimental (PMID:21964329)
Member: Hydrazine synthase subunit gamma, gene kuste2860, UniProt Q1Q0T3, EC 1.7.2.7
  hydrazine + 3 Fe(III)-[cytochrome c] + H2O = nitric oxide + 3 Fe(II)-[cytochrome c] + NH4(+) + 2 H(+) [RHEA:49816] PMID:21964329
  Cofactors: heme c
  Location: Anammoxosome
  Function: Component of the hydrazine synthase complex that catalyzes the condensation of nitric oxide (NO) with ammonium to form hydrazine (PubMed:21964329). The gamma subunit catalyzes the first half-reaction, i.e. the three-electron reduction of nitric oxide to hydroxylamine; it may obtain electrons from the triheme cytochrome c kuste2854 (PubMed:26479033). Is involved in anaerobic ammonium oxidation (anammox), a biological process in which nitrite is used as the electron acceptor in the conversion of ammonium to dinitrogen gas (N2) and water; this bacterial process has a major role in the Earth's nitrogen cycle and has been estimated to synthesize up to 50% of the dinitrogen gas emitted into our atmosphere from the oceans (PubMed:21964329, PubMed:26479033).
  Evidence for the pathway: experimental (PMID:21964329)
Member: Hydrazine synthase subunit alpha, gene kuste2861, UniProt Q1Q0T2, EC 1.7.2.7
  hydrazine + 3 Fe(III)-[cytochrome c] + H2O = nitric oxide + 3 Fe(II)-[cytochrome c] + NH4(+) + 2 H(+) [RHEA:49816] PMID:21964329
  Cofactors: heme c
  Location: Anammoxosome
  Evidence for the pathway: experimental (PMID:21964329)

Pathway: Nitrogen metabolism in Kuenenia stuttgartiensis.
